A drug

## Properties
* Source: Oryza sativa
* Component: Starch, Dextrin, Vitamin B1, Oryzabran A-D

## Efficacy
* Stomachic

The drug described above: Brown rice (JP18)
KEGG drug D06900
Also called: Kobei

## Classification
* Therapeutic category of drugs in Japan > 5  Crude drugs and Chinese medicine formulations > 51  Crude drugs > 510  Crude drugs > 5100  Crude drugs
* Risk category of Japanese OTC drugs > Third-class OTC drugs > Crude drugs > Oryzae semen
* Traditional Chinese Medicine in Japan > Crude drugs > Drugs for replenishing Ying > Drugs for replenishing Ying
* Crude drugs > Monocot plants > Poaceae (grass family)
* Drugs listed in the Japanese Pharmacopoeia > Crude drugs

## Comment
* Poaceae (grass family) Brown rice
* Therapeutic category: 5100
* Product: D06900<JP>

## Cross-references
* PubChem: 51091242
